protein JBTS17
KEGG ortholog K22859
Symbol: JBTS17, CPLANE1

[Diseases]
Oral-facial-digital syndrome (H00454)
Joubert syndrome and related disorders (H00530)

[Functional classification]
KEGG Orthology (KO) > Brite Hierarchies > Protein families: signaling and cellular processes > Cilium and associated proteins
Cilium and associated proteins > Primary cilia and associated proteins > Ciliogenesis and planar polarity effectors (CPLANE) complex

[Genes in model organisms]
Homo sapiens (human): CPLANE1
Mus musculus (house mouse): Cplane1
Rattus norvegicus (rat): Cplane1
Danio rerio (zebrafish): cplane1

[References]
Damerla RR et al. Novel Jbts17 mutant mouse model of Joubert syndrome with cilia transition zone defects and cerebellar and other ciliopathy related anomalies. Hum Mol Genet 24:3994-4005 (2015) doi:10.1093/hmg/ddv137
